Automatic matches of the figure's words to Homo sapiens gene names (unchecked): CGAS, IRF3, COL12A1, GPX2, AHR, STAT3

Caption: Molecular mechanisms of Trp metabolism in gastric cancer. Helicobacter pylori infection induced kynurenine pathway activation mediated by kynurenine aminotransferase 2 (KAT2) through cGAS-IRF3 signaling, fostering gastric intestinal metaplasia. IDO1 and COL12A1 exhibited a synergistic effect, enhancing cell migration via the MAPK pathway. GPx2 enhanced the KYNU-Kyn-AhR signaling pathway, promoting gastric cancer progression and metastasis. Kyn generated by gastric cancer cells activated the IL-10/STAT3/BCL2 pathway, excessively stimulating Tregs and crucially contributing to chemoresistance
Paper: Tryptophan metabolism in digestive system tumors: unraveling the pathways and implications. Liang Yu, et al. Cell Commun Signal. 2024;22(NA). PMC10926624, F2
Pathway figure: Molecular mechanisms of Trp metabolism in gastric cancer
